# Potassium voltage-gated channel subfamily A member 1 (gene KCNA1, UniProt Q09470, HMDBP10840, locus 12p13.32); also called Voltage-gated K(+) channel HuKI, Voltage-gated potassium channel HBK1, Voltage-gated potassium channel subunit Kv1.1

Organism: Homo sapiens
Location: Membrane; Multi-pass membrane protein
General function: Involved in protein binding
Specific function: Mediates the voltage-dependent potassium ion permeability of excitable membranes. Assuming opened or closed conformations in response to the voltage difference across the membrane, the protein forms a potassium-selective channel through which potassium ions may pass in accordance with their electrochemical gradient
Domains: Ion_trans (PF00520), K_tetra (PF02214)

## Associated metabolites
Potassium; Enflurane (PMID 17139284, 17016423, 19298752); Isoflurane (PMID 17139284, 17016423, 19298752); Methoxyflurane (PMID 17139284, 17016423, 1336744); Nifedipine (PMID 18096604); Desflurane (PMID 17139284, 17016423, 19298752); Sevoflurane (PMID 17139284, 17016423)

## Gene Ontology
Component: cell part; voltage-gated potassium channel complex; potassium channel complex; cation channel complex; ion channel complex; membrane; macromolecular complex; protein complex
Function: ion channel activity; binding; protein binding; voltage-gated potassium channel activity; potassium channel activity; cation channel activity; transporter activity; ion transmembrane transporter activity; substrate-specific transmembrane transporter activity; transmembrane transporter activity
Process: transmembrane transport; monovalent inorganic cation transport; potassium ion transport; cation transport; ion transport; transport; establishment of localization

## References
PMID 15489334, PMID 16541075, PMID 2128063, PMID 12907802, PMID 15837928, PMID 7842011, PMID 8541859, PMID 8845167, PMID 8871592, PMID 9600245, PMID 10355668, PMID 11026449, PMID 11013453, PMID 15532032, PMID 17136396